Subunit: UNC5D
Organism: Homo sapiens

Complexes listed under this subunit:
FLRT2, UNC5D [ICELLNET; PMID 27091502]